EC 3.1.4.2: glycerophosphocholine phosphodiesterase

Reaction catalysed:
- sn-glycerol 3-phosphocholine + H2O = sn-glycerol 3-phosphate + choline + H(+)
Comments:
- Also acts on sn-glycero-3-phosphoethanolamine.
Class: Hydrolases (EC 3.-.-.-) > Acting on ester bonds (EC 3.1.-.-) > Phosphoric diester hydrolases (EC 3.1.4.-)
Rhea reactions: sn-glycerol 3-phosphocholine + H2O = sn-glycerol 3-phosphate + choline + H(+) (RHEA:16061)
Cofactors recorded on its proteins: Mg(2+) (3), a divalent metal cation (2)

Swiss-Prot proteins (10 in 8 organisms):
- Candida albicans (strain SC5314 / ATCC MYA-2876) (Yeast): GDE1 (A0A1D8PNZ7)
- Eremothecium gossypii (strain ATCC 10895 / CBS 109.51 / FGSC 9923 / NRRL Y-1056) (Yeast) (Ashbya gossypii): GDE1 (Q74ZH9)
- Gallus gallus (Chicken): GDPD5 (Q3KTM2)
- Homo sapiens (Human): GDPD5 (Q8WTR4), GPCPD1 (Q9NPB8)
- Mus musculus (Mouse): Gdpd5 (Q640M6), Gpcpd1 (Q8C0L9)
- Rattus norvegicus (Rat): Gpcpd1 (Q80VJ4)
- Saccharomyces cerevisiae (strain ATCC 204508 / S288c) (Baker's yeast): GDE1 (Q02979)
- Schizosaccharomyces pombe (strain 972 / ATCC 24843) (Fission yeast): gde1 (Q9C104)
